Reaction: Alkylated malic enzyme + NADPH = Enzyme-ligand complex
Not balanced or not checked.
Compounds:
- Alkylated malic enzyme (MNXM1100211; sabiorkM:31148)
- NADPH (MNXM738702; chebi:57783), C21H26N7O17P3, charge -4, SMILES NC(=O)C1=CN([C@@H]2O[C@H](COP(=O)([O-])OP(=O)([O-])OC[C@H]3O[C@@H](N4C=NC5=C4N=CN=C5N)[C@H](OP(=O)([O-])[O-])[C@@H]3O)[C@@H](O)[C@H]2O)C=CC1
- Enzyme-ligand complex (MNXM162296; sabiorkM:29030)

The same reaction in each source database:
- SABIO-RK: NADPH + Alkylated malic enzyme = Enzyme-ligand complex

Names: malate dehydrogenase (oxaloacetate-decarboxylating) (NADP(+))
EC numbers: 1.1.1.40 (malate dehydrogenase (oxaloacetate-decarboxylating) (NADP(+)))
Source identifiers: SABIO-RK 15106
MetaNetX MNXR172880
